Class: G protein-coupled receptor

Ligands:
Endogenous: L-lactic acid (agonist, full agonist; pEC50 2.2-2.8; mouse; PMID 19047060, 20374963)
Endogenous: L-lactic acid (agonist, full agonist, selective; pEC50 1.3-2.9; human; PMID 18952058, 19047060, 20374963, 23396314)
Approved drug: γ-hydroxybutyrate (agonist, full agonist; pEC50 1.8; human; PMID 19047060)
3,5-dihydroxybenzoic acid (agonist, full agonist; pEC50 3.7; human; PMID 22434674)
3,5-dihydroxybenzoic acid (agonist, full agonist; pEC50 3.8; mouse; PMID 22434674)
D-lactic acid (agonist, partial agonist; pEC50 2.5; human; PMID 18952058)
compound 2 [PMID: 24486398] (agonist; pEC50 7.2; human; PMID 24486398)
compound 2 [PMID: 31932225] (agonist; pEC50 7.1; human; PMID 31932225, 28978803)
nicotinic acid (agonist; human; PMID 12522134)

Target: HCA1 receptor
Family: Hydroxycarboxylic acid receptors
Genes: human HCAR1; mouse Hcar1; rat Hcar1